# LAC11
Organism: Arabidopsis thaliana
Protein name: Laccase-11

Receptors in cell-cell communication lists:
1. CNGC13 (Putative cyclic nucleotide-gated ion channel 13): listed by PlantPhoneDB; from BIOGRID
2. IREG1 (Solute carrier family 40 member 1): listed by PlantPhoneDB; from orthologs
3. IREG2 (Solute carrier family 40 member 2): listed by PlantPhoneDB; from orthologs
4. XCP1 (Cysteine protease XCP1): listed by PlantPhoneDB; from STRING